VEGF signaling pathway

Organism: multiple species (generic pathway)
Source: PANTHER Pathway P00056

This pathway represents the signal transduction cascade initiated afterthe vascaular endothelial growth factor (VEGF) binds to its receptor VEGFR-2. VEGF can also bind to VEGFR-1, but less is known about the pathway resulting from the activation of that receptor. Activation of VEGFR-2 results in the increased proliferation, survival and migration of blood endothelial cells required for angiogenesis.
Medline=11741095
Medline=12778165
Medline=13678960
PMID: 11741095
PMID: 12778165
PMID: 13678960

Steps (the source gives no order; links and order are inferred where one step's product is used by another):

Reaction 1: Heterodimer association
Reaction: VEGF + VEGFR-2 [cytoplasm] -> Complex (VEGFR-2/VEGF) [cytoplasm]
Where:
  VEGF: family of Homo sapiens VEGFA; Danio rerio vegfaa; Gallus gallus VEGFA; Mus musculus Vegfa
  VEGFR-2: family of Homo sapiens KDR; Bos taurus KDR; Canis lupus familiaris KDR; Danio rerio kdrl; Gallus gallus KDR, FLT4; Macaca mulatta KDR; Mus musculus Kdr; Pan troglodytes KDR
  Complex (VEGFR-2/VEGF) = complex of VEGF, VEGFR-2 {active}
Next: step 24, step 22, step 2, step 19, step 25, step 14

Reaction 2: State transition
Reaction: PLC-gamma -> PLC-gamma {active}
Compartment: cytoplasm
Enzyme or catalyst: Complex (VEGFR-2/VEGF)
Where:
  PLC-gamma: family of Homo sapiens PLCG1, PLCG2; Bos taurus PLCG2, PLCG1; Caenorhabditis briggsae A0AAE9J6A1; Caenorhabditis elegans plc-3; Canis lupus familiaris PLCG2, PLCG1; Drosophila melanogaster sl; Macaca mulatta PLCG1, PLCG2; Monodelphis domestica PLCG1, PLCG2; Mus musculus Plcg2, Plcg1; Pan troglodytes PLCG1, PLCG2; Rattus norvegicus Plcg1
Next: step 3

Reaction 3: Dissociation
Reaction: PIP2 -> DAG + IP3
Compartment: cytoplasm
Enzyme or catalyst: PLC-gamma {active}
Next: step 13, step 4

Reaction 4: Heterodimer association
Reaction: Ca2+ + PKC -> PKC/Ca2+
Compartment: cytoplasm
Enzyme or catalyst: DAG
Where:
  PKC: family of Homo sapiens PRKD1, PRKCZ, PRKD2, PRKCG, PRKCI, PRKCH, PRKCQ, PRKCE, PRKCB, PRKCA, PRKCD, PRKD3; Anopheles gambiae AGAP002748, AGAP012252; Bos taurus PRKD3, PRKCB, PRKCE, PRKCH, PRKD1, PRKD2, PRKCZ, PRKCQ, PRKCG; Caenorhabditis briggsae A0AAE9D595; Caenorhabditis elegans pkc-3, tpa-1, pkc-1, dkf-2; Canis lupus familiaris PRKCD, PRKCQ, PRKCH, PRKD3, PRKCZ; Danio rerio prkci; Drosophila melanogaster PKD, Pkc53E, inaC; Gallus gallus PRKCI, PRKCZ, PRKD1, PRKD3, PRKCE; Macaca mulatta PRKD3, PRKCA, PRKCQ, PRKD1, PRKCB, PRKCG, PRKCE; Monodelphis domestica F6RA79, PRKD3, A0A5F8GDI8; Mus musculus Prkcz, Prkcd, Prkd1, Prkci, Prkca, Prkcq, Prkd2, Prkch, Prkce, Prkd3, Prkcb, Prkcg; Pan troglodytes PRKCI, PRKD3, PRKCH, PRKCA, PRKD1, PRKCB, PRKCE; Rattus norvegicus Prkch, Prkcg, Prkci, Prkcd, Prkce, Prkd3, Prkcz, Prkd2, Prkcq; Xenopus tropicalis prkcb
  PKC/Ca2+ = complex of Ca2+, PKC {active}
Next: step 5

Reaction 5: State transition
Reaction: SPK -> SPK {active}
Compartment: cytoplasm
Enzyme or catalyst: PKC/Ca2+
Where:
  SPK: family of Homo sapiens SPHK2, SPHK1; Macaca mulatta SPHK2; Mus musculus Sphk2, Sphk1; Rattus norvegicus Sphk2
Next: step 6

Reaction 6: State transition
Reaction: Ras -> Ras {active}
Compartment: cytoplasm
Enzyme or catalyst: SPK {active}
Where:
  Ras: family of Homo sapiens NRAS, HRAS; Anopheles gambiae 1269341; Bos taurus KRAS, NRAS; Caenorhabditis briggsae A0AAE9AFB2; Caenorhabditis elegans let-60; Danio rerio kras, hrasb, nras, hrasa; Dictyostelium discoideum rasD, rasS, rasG, rasB, rasC; Dictyostelium purpureum rasC, rasG, rasS, rasB, rasD; Drosophila melanogaster Ras85D; Gallus gallus HRAS, NRAS; Macaca mulatta HRAS; Monodelphis domestica KRAS, F7F5X1, NRAS; Mus musculus Nras, Hras; Nematostella vectensis NEMVEDRAFT_v1g247341; Pan troglodytes HRAS, NRAS; Rattus norvegicus Nras
Next: step 7

Reaction 7: State transition
Reaction: Raf -> Raf {active}
Compartment: cytoplasm
Enzyme or catalyst: Ras {active}
Where:
  Raf: family of Homo sapiens RAF1, ARAF, BRAF; Bos taurus BRAF; Caenorhabditis elegans lin-45; Canis lupus familiaris RAF1, ARAF; Drosophila melanogaster Raf; Gallus gallus BRAF, RAF1; Macaca mulatta ARAF, RAF1; Monodelphis domestica F7BRK5; Mus musculus Araf, Braf, Raf1; Pan troglodytes RAF1, BRAF; Rattus norvegicus Araf, Raf1
Next: step 8

Reaction 8: State transition
Reaction: MEK -> MEK {active}
Compartment: cytoplasm
Enzyme or catalyst: Raf {active}
Where:
  MEK: family of Homo sapiens MAP2K1, MAP2K2; Bos taurus MAP2K1, MAPK6; Canis lupus familiaris A0A8I3NHW4, MAP2K2; Danio rerio mapk3, mapk1; Gallus gallus MAP2K2; Macaca mulatta MAP2K1, MAPK3; Monodelphis domestica MAP2K1; Mus musculus Mapk1, Map2k1, Mapk6, Map2k2; Pan troglodytes MAP2K1, MAP2K2; Rattus norvegicus Map2k1, Mapk6, Mapk1, Map2k2
Next: step 9

Reaction 9: State transition
Reaction: Erk -> Erk {active}
Compartment: cytoplasm
Enzyme or catalyst: MEK {active}
Where:
  Erk: family of Homo sapiens MAPK3, MAPK1; Bos taurus MAPK3; Canis lupus familiaris MAPK1, A0A8I3NHW4; Danio rerio mapk3, mapk1; Macaca mulatta MAPK1, MAPK3; Monodelphis domestica MAPK1, F7E823, MAPK3; Mus musculus Mapk1, Mapk3; Pan troglodytes MAPK3, MAPK1; Rattus norvegicus Mapk3, Mapk1
Next: step 10, step 11, step 12

Reaction 10: State transition
Reaction: Ca2+ + cPLA2 -> Complex (cPLA2_endsub/Ca2+_endsuper)
Compartment: cytoplasm
Enzyme or catalyst: Erk {active}
Where:
  cPLA2: family of Homo sapiens PLA2G4A; Bos taurus PLA2G4A; Canis lupus familiaris PLA2G4A; Danio rerio pla2g4aa; Gallus gallus PLA2G4A; Macaca mulatta PLA2G4A, PLA2G4B; Monodelphis domestica F7CBU9; Mus musculus Pla2g4a; Ornithorhynchus anatinus PLA2G4A; Pan troglodytes PLA2G4A; Rattus norvegicus Pla2g4a
  Complex (cPLA2_endsub/Ca2+_endsuper) = complex of Ca2+, cPLA2 {active}

Reaction 11: State transition
Reaction: Ets -> Ets {active}
Compartment: nucleus
Enzyme or catalyst: Erk {active} [cytoplasm]
Where:
  Ets: family of Homo sapiens ETS1; Macaca mulatta ETS1; Mus musculus Ets1; Ornithorhynchus anatinus ETS1; Rattus norvegicus Ets1; Xenopus tropicalis ets1

Reaction 12: State transition
Reaction: HIF-1 -> HIF-1 {active}
Compartment: nucleus
Enzyme or catalyst: Erk {active} [cytoplasm]
Where:
  HIF-1: family of Homo sapiens HIF1A; Bos taurus HIF1A; Canis lupus familiaris HIF1A; Gallus gallus HIF1A; Macaca mulatta HIF1A; Mus musculus Hif1a; Pan troglodytes HIF1A; Rattus norvegicus Hif1a

Reaction 13: Transport
Reaction: Ca2+ [endoplasmic reticulum] -> Ca2+ [cytoplasm]
Activators (+): IP3 [cytoplasm]

Reaction 14: State transition
Reaction: PI3K -> PI3K {active}
Compartment: cytoplasm
Enzyme or catalyst: Complex (VEGFR-2/VEGF)
Where:
  PI3K: family of Homo sapiens PIK3CB, PIK3R1, PIK3C3, PIK3CG, PIK3R3, PIK3C2B, PIK3R2, PIK3CD, PIK3CA, PIK3C2A; Anopheles gambiae AGAP011036, AGAP010273; Bos taurus PIK3CA, PIK3R1, PIK3CB, PIK3R3, PIK3R2, PIK3CD, PIK3C2B, PIK3C3; Caenorhabditis elegans vps-34, age-1, piki-1; Canis lupus familiaris PIK3R1, PIK3R2, PIK3CA, PIK3C3, PIK3CB, PIK3CG, LOC100856339; Dictyostelium discoideum pikE, pikC, pikA, pikB; Drosophila melanogaster Pi3K92E, Pi3K21B, Pi3K68D; Gallus gallus PIK3CA, PIK3R1; Macaca mulatta PIK3CA, PIK3CG, PIK3CB, PIK3CD, PIK3C3, PIK3C2A, PIK3R1, PIK3R2; Monodelphis domestica PIK3C3, PIK3CA, PIK3R1, PIK3C2B, A0A5F8GWH0; Mus musculus Pik3cg, Pik3c2g, Pik3cb, Pik3c2b, Pik3r2, Pik3c3, Pik3r3, Pik3c2a, Pik3ca, Pik3r1, Pik3cd; Ornithorhynchus anatinus PIK3CA, PIK3C3, PIK3R3, PIK3CB; Pan troglodytes PIK3C2A, PIK3R1, PIK3R3, PIK3R2, PIK3CA, PIK3CB, PIK3C3, PIK3CG; Rattus norvegicus Pik3cg, Pik3cd, Pik3r3, Pik3cb, Pik3r2, Pik3c2a, Pik3ca, Pik3c2g, Pik3c2b, Pik3c3; Xenopus tropicalis pik3ca
Next: step 15

Reaction 15: State transition
Reaction: PIP2 -> PIP3
Compartment: cytoplasm
Enzyme or catalyst: PI3K {active}
Next: step 16, step 18

Reaction 16: State transition
Reaction: Akt/PKB -> Akt/PKB {active}
Compartment: cytoplasm
Enzyme or catalyst: PIP3
Where:
  Akt/PKB: family of Homo sapiens AKT1; Bos taurus AKT1; Drosophila melanogaster Akt; Gallus gallus AKT1; Macaca mulatta AKT1; Monodelphis domestica AKT1; Mus musculus Akt1; Rattus norvegicus Akt1
Next: step 17

Reaction 17: State transition
Reaction: Ca2+ + eNOS -> Complex (eNOS/Ca2+_endsuper)
Compartment: cytoplasm
Enzyme or catalyst: Akt/PKB {active}
Where:
  eNOS: family of Homo sapiens NOS3; Bos taurus NOS3; Canis lupus familiaris NOS3; Macaca mulatta NOS3; Monodelphis domestica NOS3; Mus musculus Nos3; Pan troglodytes NOS3; Rattus norvegicus Nos3
  Complex (eNOS/Ca2+_endsuper) = complex of Ca2+, eNOS {active}

Reaction 18: State transition
Reaction: Rac -> Rac {active}
Compartment: cytoplasm
Enzyme or catalyst: PIP3
Where:
  Rac: family of Homo sapiens ARHGAP1, RAC2, ARHGAP8, PRR5, RAC3, RAC1; Bos taurus ARHGAP1; Caenorhabditis briggsae A0AAE9J7D1; Caenorhabditis elegans rga-1; Canis lupus familiaris ARHGAP1; Drosophila melanogaster RhoGAP68F; Macaca mulatta ARHGAP1, ARHGAP8; Monodelphis domestica F6W5V4; Mus musculus Arhgap1, Rac2, Rac3, Arhgap8, Rac1, Prr5; Pan troglodytes ARHGAP1, PRR5; Rattus norvegicus Arhgap8, Prr5, Rac1, Rac2, Arhgap1

Reaction 19: State transition
Reaction: p38MAPK -> p38MAPK {active}
Compartment: cytoplasm
Enzyme or catalyst: Complex (VEGFR-2/VEGF)
Where:
  p38MAPK: family of Homo sapiens MAPK14; Bos taurus MAPK14; Canis lupus familiaris MAPK14; Danio rerio mapk14b, mapk14a; Macaca mulatta MAPK14; Monodelphis domestica MAPK14; Mus musculus Mapk14; Pan troglodytes MAPK14; Rattus norvegicus Mapk14
Next: step 20

Reaction 20: State transition
Reaction: MAPKAPK2/3 -> MAPKAPK2/3 {active}
Compartment: cytoplasm
Enzyme or catalyst: p38MAPK {active}
Where:
  MAPKAPK2/3: family of Homo sapiens MAPKAPK2, MAPKAPK3; Anopheles gambiae AGAP029902; Bos taurus MAPKAPK3, MAPKAPK2; Caenorhabditis elegans mak-2; Drosophila melanogaster MAPk-Ak2; Gallus gallus MAPKAPK2; Macaca mulatta MAPKAPK2; Mus musculus Mapkapk2, Mapkapk3; Ornithorhynchus anatinus MAPKAPK2; Pan troglodytes MAPKAPK3, MAPKAPK2; Rattus norvegicus Mapkapk3
Next: step 21

Reaction 21: State transition
Reaction: HSP27 -> HSP27 {active}
Compartment: cytoplasm
Enzyme or catalyst: MAPKAPK2/3 {active}
Where:
  HSP27: family of Homo sapiens CRYAA, CRYAB, HSPB1; Anopheles gambiae 1276231, 1276232, 1269956; Bos taurus HSPB2, CRYAA, CRYAB; Canis lupus familiaris HSPB2, CRYAB, CRYAA; Ciona intestinalis LOC100177240; Danio rerio cryaba, cryaa; Gallus gallus CRYAA, CRYAB; Macaca mulatta CRYAB; Monodelphis domestica HSPB2, CRYAA; Mus musculus Hspb2, Cryab, Hspb1, Cryaa; Pan troglodytes HSPB2, CRYAB, CRYAA; Rattus norvegicus Hspb1, Hspb2, Cryab

Reaction 22: State transition
Reaction: FAK -> FAK {active}
Compartment: cytoplasm
Enzyme or catalyst: Complex (VEGFR-2/VEGF)
Where:
  FAK: family of Homo sapiens PTK2; Bos taurus PTK2; Caenorhabditis briggsae A0AAE9J3M1; Caenorhabditis elegans kin-32; Canis lupus familiaris PTK2; Danio rerio ptk2ab; Gallus gallus PTK2; Mus musculus Ptk2; Pan troglodytes PTK2; Rattus norvegicus Ptk2
Next: step 23

Reaction 23: State transition
Reaction: Paxillin -> Paxillin {active}
Compartment: cytoplasm
Enzyme or catalyst: FAK {active}
Where:
  Paxillin: family of Homo sapiens TGFB1I1, LPXN, PXN; Bos taurus TGFB1I1; Dictyostelium discoideum limB, paxB; Drosophila melanogaster CG31988, Pax; Gallus gallus PXN; Macaca mulatta TGFB1I1, LPXN; Mus musculus Lpxn, Tgfb1i1, Pxn; Pan troglodytes TGFB1I1, PXN, LPXN; Rattus norvegicus Tgfb1i1, Lpxn, Pxn

Reaction 24: State transition
Reaction: VRAP -> VRAP {active}
Compartment: cytoplasm
Enzyme or catalyst: Complex (VEGFR-2/VEGF)
Where:
  VRAP: family of Homo sapiens SH2D2A; Macaca mulatta SH2D2A; Mus musculus Sh2d2a; Pan troglodytes SH2D2A

Reaction 25: State transition
Reaction: Sck -> Sck {active}
Compartment: cytoplasm
Enzyme or catalyst: Complex (VEGFR-2/VEGF)
Where:
  Sck: any of SHC2

Reaction 26: State transition
Reaction: Caspase9 -> Caspase9 {active}
Compartment: cytoplasm
Inhibited by: Akt/PKB
Where:
  Caspase9: family of Homo sapiens CASP9; Macaca mulatta CASP9; Mus musculus Casp9; Pan troglodytes CASP9; Rattus norvegicus Casp9

Reaction 27: State transition
Reaction: BAD -> BAD {active}
Compartment: cytoplasm
Inhibited by: Akt/PKB

Genes (61): AKT1, ARAF, ARHGAP1, ARHGAP8, BRAF, CASP9, CRYAA, CRYAB, ETS1, HIF1A, HRAS, HSPB1, KDR, LPXN, MAP2K1, MAP2K2, MAPK1, MAPK14, MAPK3, MAPKAPK2, MAPKAPK3, NOS3, NRAS, PIK3C2A, PIK3C2B, PIK3C3, PIK3CA, PIK3CB, PIK3CD, PIK3CG, PIK3R1, PIK3R2, PIK3R3, PLA2G4A, PLCG1, PLCG2, PRKCA, PRKCB, PRKCD, PRKCE, PRKCG, PRKCH, PRKCI, PRKCQ, PRKCZ, PRKD1, PRKD2, PRKD3, PRR5, PTK2, PXN, RAC1, RAC2, RAC3, RAF1, SH2D2A, SHC2, SPHK1, SPHK2, TGFB1I1, VEGFA